# 2-aminohexano-6-lactam racemase
EC 5.1.1.15
Class: Isomerases > Racemases and epimerases > Acting on amino acids and derivatives
Systematic name: 2-aminohexano-6-lactam racemase
Also called: alpha-amino-epsilon-caprolactam racemase

[Reaction]
(S)-2-aminohexano-6-lactam = (R)-2-aminohexano-6-lactam

[Reactions in KEGG]
L-Lysine 1,6-lactam <=> D-2-Aminohexano-6-lactam (R04736)

[Substrates]
(S)-2-aminohexano-6-lactam

[Products]
(R)-2-aminohexano-6-lactam

[Comment]
Contains pyridoxal 5'-phosphate. Also racemises 2-aminopentano-5-lactam (alpha-amino-delta-valerolactam) and 2-amino-4-thiahexano-6-lactam (where S replaces CH2 of C-4). It does not catalyse the racemisation of alpha-amino acids but has some transaminase activity with them.

[Orthologs]
2-aminohexano-6-lactam racemase (K29020)

[History]
EC 5.1.1.15 created 1999

[References]
Ahmed SA et al. L-alpha-Amino-beta-thio-epsilon-caprolactam, a new sulfur-containing substrate for alpha-amino-epsilon-caprolactam racemase. FEBS Lett 174:76-79 (1984)
Ahmed SA et al. Mechanism of alpha-amino-epsilon-caprolactam racemase reaction. Biochemistry 25:385-8 (1986) PMID:3955003
Okazaki S et al. The novel structure of a pyridoxal 5'-phosphate-dependent fold-type I racemase, alpha-amino-epsilon-caprolactam racemase from Achromobacter obae. Biochemistry 48:941-50 (2009) PMID:19146406
